Reaction: (9S,10S)-10-hydroxy-9-(phosphonooxy)octadecanoate phosphohydrolase
KEGG reaction R07582

[Equation]
(9S,10S)-10-Hydroxy-9-(phosphonooxy)octadecanoate + H2O <=> (9S,10S)-9,10-Dihydroxyoctadecanoate + Orthophosphate

[Compounds]
  H2O (C00001, H2O)
  Orthophosphate (C00009, H3PO4)
  (9S,10S)-9,10-Dihydroxyoctadecanoate (C15988, C18H36O4)
  (9S,10S)-10-Hydroxy-9-(phosphonooxy)octadecanoate (C15989, C18H37O7P)

[Substrate-product pairs]
  (9S,10S)-9,10-Dihydroxyoctadecanoate / (9S,10S)-10-Hydroxy-9-(phosphonooxy)octadecanoate (RC00428)

[Enzymes]
  lipid-phosphate phosphatase (EC 3.1.3.76)

[Cross-references]
  RHEA: 16540
